Anaplerotic Reactions in Escherichia coli BW2952
Subsystem of iBWG_1329, a genome-scale metabolic model of Escherichia coli BW2952. It holds 8 reactions and 10 genes.

1. Isocitrate lyase (ICL), EC 4.1.3.1
   Isocitrate → Glyoxylate + Succinate  (cytosol)
   Genes: BWG_RS20315
   Rhea 13248, 13245; KEGG R00479; MetaNetX MNXR100789

2. Malate synthase (MALS), EC 2.3.3.9
   Acetyl-CoA + Glyoxylate + H2O → CoA + H+ + L-Malate  (cytosol)
   Genes: BWG_RS20310 or BWG_RS14910
   Rhea 18181, 18182; KEGG R00472; MetaNetX MNXR101347

3. Malic enzyme (NAD) (ME1), EC 1.1.1.38, 1.1.1.39
   L-Malate + NAD+ → CO2 + NADH + Pyruvate  (cytosol)
   Genes: BWG_RS07215
   Rhea 12655, 12654; KEGG R00214; MetaNetX MNXR101446

4. Malic enzyme (NADP) (ME2), EC 1.1.1.40
   L-Malate + NADP+ → CO2 + NADPH + Pyruvate  (cytosol)
   Genes: BWG_RS12280
   Rhea 18255, 18256; KEGG R00216; MetaNetX MNXR101443

5. Inorganic triphosphatase (PPA2), EC 3.6.1.25
   H2O + Inorganic triphosphate → H+ + Phosphate + Diphosphate  (cytosol)
   Genes: BWG_RS12490 or BWG_RS13720
   Rhea 14158, 14160; KEGG R00138; MetaNetX MNXR103069

6. Inorganic diphosphatase (PPA), EC 3.6.1.1
   H2O + Diphosphate → H+ + 2 Phosphate  (cytosol)
   Genes: BWG_RS13720 or BWG_RS21785 or BWG_RS12490
   Rhea 24577, 24576; KEGG R00004; MetaNetX MNXR100808

7. Phosphoenolpyruvate carboxylase (PPC), EC 4.1.1.31
   CO2 + H2O + Phosphoenolpyruvate → H+ + Oxaloacetate + Phosphate  (cytosol)
   Genes: BWG_RS20015
   Rhea 23073, 23072; KEGG R00345; MetaNetX MNXR103096

8. Phosphoenolpyruvate carboxykinase (PPCK), EC 4.1.1.49
   ATP + Oxaloacetate → ADP + CO2 + Phosphoenolpyruvate  (cytosol)
   Genes: BWG_RS17090
   Rhea 18620, 18618; KEGG R00341; MetaNetX MNXR103099